# hsa-miR-6780a-3p

Organism: Homo sapiens
Source: miRTarBase
Content: experimentally tested microRNA to target interactions; genes are those of the organism named

Weak evidence from HITS-CLIP, PMID 19536157 (47):
AMOTL1 ANKMY1 ARHGEF37 ASIC4 B4GALNT3 CARHSP1 CCBE1 CEP43 CLTC CMKLR1 DNAAF9 EED EIF2B5 ELP2 ENPP5 GGA1 GJB7 GRIK3 GRM8 H2BC5 IL15 JMJD4 KCNRG KRTAP19-1 LDLRAD4
LHX5 MEF2D MYOCD NPVF NR2F6 OPA3 RAB21 RPS9 SLC16A5 SLC43A1 SYTL4 TARDBP TAS2R4 TYRO3 TYRP1 VPS13A ZG16 ZNF154 ZNF470 ZNF619 ZNF724 ZSWIM9

Weak evidence from HITS-CLIP, PMID 21572407 (1):
- TMEM184B (transmembrane protein 184B)

Weak evidence from HITS-CLIP, PMID 23313552 (6):
- ATXN7L3B (ataxin 7 like 3B)
- MBNL1 (muscleblind like splicing regulator 1)
- PLEKHS1 (pleckstrin homology domain containing S1)
- RSBN1 (round spermatid basic protein 1)
- WNK1 (WNK lysine deficient protein kinase 1)
- ZNF185 (zinc finger protein 185 with LIM domain)

Weak evidence from HITS-CLIP, PMID 23824327 (98):
SLC23A3 PLCXD3 PTGFRN C4orf36 EPPIN TRIM71 SLC22A6 IGLON5 APP ACSBG1 CSNK1G2 ZNF638 GOLIM4 PAGR1 RBM47 SPN PABPN1 TXLNB BARHL2 OR6A2 SEL1L3 ESS2 GPR55 TNRC6C FRMD6
PRKAB1 STON2 PLXNA3 CLMP DENND5B RAB27A UPF3A PITPNM3 CCDC90B LRRFIP1 CCDC71L ARL3 SLC6A8 AMZ1 ITGA1 POLG PRKCB NDUFA10 AFF3 CNNM4 STC1 A1CF BSDC1 RBMS3 RUNX1T1
SMYD1 EHD4 PHF21B SYNJ2BP REEP2 ID4 ZFP30 PRSS23 SSR3 FAM167B UGT8 VPS13D ADAM19 GDAP1L1 SHOX2 MTG1 DHTKD1 STXBP2 ABCC12 RALY PLSCR1 SLC7A14 RYK EPPIN-WFDC6 DR1
ZCCHC2 CELSR2 IP6K1 PTGDR2 BCL2L2-PABPN1 LPXN SLC25A25 ELOC DSTYK PAIP2B TMCC2 PHAX RAB17 TGFBR3 GOLGA3 VASH1 SDHAF2 VWA1 ZNF516 CBX6 MYPN SRCIN1 HHIPL1

Weak evidence from HITS-CLIP, PMID 27418678 (1):
- TAOK3 (TAO kinase 3)

Weak evidence from PAR-CLIP, PMID 20371350 (2):
EFHC1, ZNF107

Weak evidence from PAR-CLIP, PMID 21572407 (10):
- HNRNPF (heterogeneous nuclear ribonucleoprotein F)
- CRAMP1 (cramped chromatin regulator 1)
- WIPI2 (WD repeat domain, phosphoinositide interacting 2)
- HS3ST1 (heparan sulfate-glucosamine 3-sulfotransferase 1)
- RBFOX2 (RNA binding fox-1 homolog 2)
- VPS4B (vacuolar protein sorting 4 homolog B)
- ACVR2B (activin A receptor type 2B)
- SYAP1 (synapse associated protein 1)
- ZNF844 (zinc finger protein 844)
- SLC1A5 (solute carrier family 1 member 5)

Weak evidence from PAR-CLIP, PMID 22012620 (9):
CALHM5, RAF1, SPIC, TIPARP, TARS1, SCML2, PKP1, DPYSL2, RNF19B

Weak evidence from PAR-CLIP, PMID 22100165 (3):
NCALD, LUZP1, CLVS2

Weak evidence from PAR-CLIP, PMID 22291592 (1):
REPS2

Weak evidence from PAR-CLIP, PMID 23446348 (3):
- HSPA13 (heat shock protein family A (Hsp70) member 13)
- KLHL15 (kelch like family member 15)
- CELF1 (CUGBP Elav-like family member 1)

Weak evidence from PAR-CLIP, PMID 23592263 (3):
- ADM (adrenomedullin)
- FOXQ1 (forkhead box Q1)
- UBXN2B (UBX domain protein 2B)

Weak evidence from PAR-CLIP, PMID 26701625 (4):
CAPN15, PKM, HDAC7, SEPTIN8

Weak evidence from PAR-CLIP, PMID 27292025 (2):
CEP57, PLA2G12A
